Reaction: 1,2-Diacyl-sn-glycerol(16:0/16:1(9Z)) + phosphate = 1-hexadecanoyl-2-9-hexadecenoyl-sn-glycerol-3-phosphate + H2O
Not balanced or not checked.

The same reaction in each source database:
- BiGG: Phosphate + 1,2-Diacyl-sn-glycerol(16:0/16:1(9Z)) = H2O H2O + 1-hexadecanoyl-2-9-hexadecenoyl-sn-glycerol-3-phosphate

Names: Phosphatidate phosphatase (16:0/16:1(9Z))

Source identifiers: BiGG PAPA_PALM_HDE_c
MetaNetX MNXR160293
